Pathway figure: mTORC1 signaling and the metabolic control of cell growth
Paper: mTORC1 signaling and the metabolic control of cell growth. Issam Ben-Sahra, et al. Curr Opin Cell Biol. ;45:72-82. PMC5545101, F3
Automatic matches of the figure's words to Homo sapiens gene names (unchecked): ATF4, MYC, OMP, CAD

Caption: In response to growth signals, mTORC1 activation leads to S6K1 mediated-phosphorylation of CAD, the rate-limiting enzyme of the de novo pyrimidine synthesis pathway, thereby acutely stimulating an increase in pyrimidine synthesis. Through downstream effects on transcription factors that induce expression of key metabolic enzymes, mTORC1 activation also increases the de novo purine synthesis pathway. One such mechanism involves activation of ATF4 and its induction of serine synthesis and mTHF enzymes, which contribute one-carbon formyl units to the purine ring. Purine and pyrimidine nucleotides are depicted and color coded by the source of their carbon, nitrogen, and oxygen moieties assembled through the de novo synthesis pathways.
